Organism: Mus musculus
Source: PhosphoSitePlus regulatory sites

Modified sites with a known effect (3):
- T69 phosphorylation: HRDMAARtSPLRPLV | function: protein stabilization; phosphorylation | process: cell cycle regulation; autophagy, induced; apoptosis, inhibited | note: induces AMPK, TBC1D1 phosphorylation | PMID 14660795; 32051584
- S70 phosphorylation: RDMAARTsPLRPLVA | function: protein stabilization; molecular association, regulation; phosphorylation | process: cell cycle regulation; autophagy, induced; cell growth, induced; cell differentiation, induced; apoptosis, inhibited | protein binding: BAX (induced); beclin 1 (disrupted) | PMID 10677502; 11323415; 14660795; 18463240; 32051584; 35183115; 35702893; 37179010; 9115213
- S84 phosphorylation: ATAGPALsPVPPVVH | function: molecular association, regulation; protein stabilization; protein conformation; phosphorylation | process: cell cycle regulation; autophagy, induced; apoptosis, induced; apoptosis, inhibited | protein binding: BAX (disrupted) | PMID 14660795; 32051584; 35183115

Protein: Bcl2 (B cell leukemia/lymphoma 2)
Protein type: Apoptosis; Autophagy; Membrane protein, integral; Oncoprotein
UniProt: P10417
